BQ 610
Rattus norvegicus, Comparative Toxicogenomics Database, MeSH C087220

BQ 610 results in decreased expression of protein:
- Lep (PMID 16391412)

Interactions in context:
- BQ 610 inhibits the reaction [EDN1 protein results in increased secretion of Norepinephrine] (PMID 14759557)
- BQ 610 inhibits the reaction [Indomethacin results in increased expression of LEP protein] (PMID 16280098)

Effects on cell and tissue processes:
- BQ 610 inhibits the reaction [EDN1 results in increased vasoconstriction], in Kidney Medulla (PMID 7769113)
